Glycan: (Gal)2 (GlcNAc)4 (Man)3 (Neu5Ac)3 (Asn)1
KEGG glycan G07399

## Properties
* Mass: 2497.3 (Asn)
* Composition: (Gal)2 (GlcNAc)4 (Man)3 (Neu5Ac)3 (Asn)1

## Cross-references
* CCSD
* GlyTouCan: G40064GR
* JCGGDB: JCGG-STR016398
